Drug: Tedisamil sesquifumarate (USAN)
KEGG drug D06653

Properties
- Formula: (C19H32N2)2. (C4H4O4)3
- Exact mass: 924.546
- Mol weight: 925.158

Efficacy
- Antiarrhythmic, Potassium channel blocker

Targets
- KCNA1

Interactions
- DDI search

Class
- Cardiovascular agent
- DG01653  Antiarrhythmics
- DG01648  Class III antiarrhythmic agent

Classification
- Anatomical Therapeutic Chemical (ATC) classification > C CARDIOVASCULAR SYSTEM > C01 CARDIAC THERAPY > C01B ANTIARRHYTHMICS, CLASS I AND III > C01BD Antiarrhythmics, class III > C01BD06 Tedisamil
- Drug groups > Cardiovascular agent > DG01653  Antiarrhythmics > DG01648  Class III antiarrhythmic agent > DG00206  Tedisamil
- Target-based classification of drugs > Ion channels > Voltage-gated ion channels > Potassium channels > KCNA1

Comment
- ATC code: C01BD06
- Chemical structure group: DG00206

Cross-references
- CAS: 150501-62-5
- PubChem: 47208304
- LigandBox: D06653
